MNXR135946: Phospholipase A1 (phosphatidate, n-C16:1) (periplasm)

Reaction: 2-hexadec-9-enoyl-sn-glycerol 3-phosphate + hexadecenoate = 1,2-dihexadec-9-enoyl-sn-glycerol 3-phosphate + H2O
Not balanced or not checked.
EC numbers: 3.1.1.32 (phospholipase A1)

The same reaction in each source database:
- ModelSEED rxn09127 (Phospholipase A1 (phosphatidate, n-C16:1) (periplasm); PLIPA1A161pp; Phospholipase A1 (phosphatidate, n-C16:1)): H2O + 1,2-dihexadec-9-enoyl-sn-glycerol 3-phosphate = H+ + hexadecenoate + 2-hexadec-9-enoyl-sn-glycerol 3-phosphate
